D-galactonate degradation in Escherichia coli O81 (strain ED1a)

Class: Carbohydrate acid metabolism

Sub-pathway: D-glyceraldehyde 3-phosphate and pyruvate from D-galactonate
Step 1 of 3: D-galactonate dehydratase, gene dgoD (ECED1_4383), UniProt B7N1Z6, EC 4.2.1.6
  D-galactonate = 2-dehydro-3-deoxy-D-galactonate + H2O [RHEA:18649]
  Cofactors: Mg(2+)
  Function: Catalyzes the dehydration of D-galactonate to 2-keto-3-deoxy-D-galactonate.
  Evidence for the pathway: by sequence model
